# AXL receptor tyrosine kinase
KEGG ortholog K05115
Symbol: AXL, UFO
EC: 2.7.10.1

Pathways
- EGFR tyrosine kinase inhibitor resistance (map01521)
- Efferocytosis (map04148)

Functional classification
- KEGG Orthology (KO) > Brite Hierarchies > Protein families: metabolism > Protein kinases
- Enzymes > 2. Transferases > 2.7  Transferring phosphorus-containing groups > 2.7.10  Protein-tyrosine kinases > 2.7.10.1  receptor protein-tyrosine kinase
- Protein kinases > Receptor tyrosine kinases (RTK) > AXL family

Genes in model organisms
- Homo sapiens (human): AXL
- Mus musculus (house mouse): Axl
- Rattus norvegicus (rat): Axl
- Danio rerio (zebrafish): axl

References
- O'Bryan JP et al. axl, a transforming gene isolated from primary human myeloid leukemia cells, encodes a novel receptor tyrosine kinase. Mol Cell Biol 11:5016-31 (1991) PMID:1656220
